Protoporphyrin-IX biosynthesis in Citrobacter koseri (strain ATCC BAA-895 / CDC 4225-83 / SGSC4696)

Class: Porphyrin-containing compound metabolism

Sub-pathway: 5-aminolevulinate from L-glutamyl-tRNA(Glu)
Step 1 of 2: Glutamyl-tRNA reductase, gene hemA (CKO_01274), UniProt A8AG01, EC 1.2.1.70
  (S)-4-amino-5-oxopentanoate + tRNA(Glu) + NADP(+) = L-glutamyl-tRNA(Glu) + NADPH + H(+) [RHEA:12344]
  Function: Catalyzes the NADPH-dependent reduction of glutamyl-tRNA(Glu) to glutamate 1-semialdehyde (GSA).
  Evidence for the pathway: by sequence model
Step 2 of 2: Glutamate-1-semialdehyde 2,1-aminomutase, gene hemL (CKO_03214), UniProt A8ALD5, EC 5.4.3.8
  (S)-4-amino-5-oxopentanoate = 5-aminolevulinate [RHEA:14265]
  Cofactors: pyridoxal 5'-phosphate
  Location: Cytoplasm
  Evidence for the pathway: by sequence model

Sub-pathway: coproporphyrinogen-III from 5-aminolevulinate
Step 4 of 4: Uroporphyrinogen decarboxylase, gene hemE (CKO_02989), UniProt A8AKS6, EC 4.1.1.37
  uroporphyrinogen III + 4 H(+) = coproporphyrinogen III + 4 CO2 [RHEA:19865]
  Location: Cytoplasm
  Function: Catalyzes the decarboxylation of four acetate groups of uroporphyrinogen-III to yield coproporphyrinogen-III.
  Evidence for the pathway: by sequence model

Sub-pathway: protoporphyrinogen-IX from coproporphyrinogen-III (O2 route)
Step 1 of 1: Oxygen-dependent coproporphyrinogen-III oxidase, gene hemF (CKO_00350), UniProt A8ADF0, EC 1.3.3.3
  coproporphyrinogen III + O2 + 2 H(+) = protoporphyrinogen IX + 2 CO2 + 2 H2O [RHEA:18257]
  Cofactors: a divalent metal cation
  Location: Cytoplasm
  Function: Involved in the heme biosynthesis. Catalyzes the aerobic oxidative decarboxylation of propionate groups of rings A and B of coproporphyrinogen-III to yield the vinyl groups in protoporphyrinogen-IX.
  Evidence for the pathway: by sequence model
